Organism: Chloroflexus sp. Y-400-fl
Source: RegPrecise 3
Regulator type: Transcription factor
Regulation mode: repressor
Size: 2 genes in 1 operons
Method: comparative genomics reconstruction; positions are relative to the first gene's start codon

Regulated operons:
- acrB-hlyD. Site: ACTTTACGGTATAGTAAAAA at -69 (score 7). Genes: acrB (Chy400_3664): Probable multidrug efflux system from RND family, AcrB pore domain; hlyD (Chy400_3663): secretion protein HlyD family protein.

Regulon: Caur_3401 regulon
Biological process: Multidrug resistance; Multidrug efflux
Regulator family: TetR
Regulog: Caur_3401 - Chloroflexia
